One subsystem of OptFlux repository model Arabidopsis_core_model, a genome-scale metabolic model of Arabidopsis thaliana: 1 reaction and 12 genes.

1. SCA dehydrogenase (Q), EC 1.3.5.1
   Succinate + Ubiquinone → Fumarate + Ubiquinol  (mitochondrion)
   Genes: (SDH1-1 or SDH1-2) and (SDH2-1 or SDH2-2 or SDH2-3) and (SDH3-1 or SDH3-2) and SDH4 and SDH5 and SDH6 and (SDH7 or SDH7) and SDH8

Subsystem: tricarboxylic acid cycle, oxidative phosphorylation